Regulated entity: Class II MHC:Antigen
Type: complex
Organism: Homo sapiens
Identifier: SIGNOR-C429
Members: peptide antigen, epitope, Class II MHC

Curated causal relations that act on it:
- LAG3 (Lymphocyte activation gene 3 protein) down-regulates the activity of Class II MHC:Antigen (complex) by binding.
  Evidence (PMID 35413245; Homo sapiens, T-lymphocyte): Binding of LAG-3 to stable peptide-MHC class II limits T cell function and suppresses autoimmunity and anti-cancer immunity
- Class II MHC (complex: HLA2 beta chain, HLA2 alpha chain) is a component of Class II MHC:Antigen (complex).
  Evidence (PMID 33374673; Homo sapiens): The major histocompatibility complex (MHC) molecules, or human leukocyte antigens (HLA) in humans, bind these peptides to present them to T cells that recognise them with their surface T cell receptors (TCR).
- epitope (chemical) is a component of Class II MHC:Antigen (complex).
  Evidence (PMID 33374673; Homo sapiens): The major histocompatibility complex (MHC) molecules, or human leukocyte antigens (HLA) in humans, bind these peptides to present them to T cells that recognise them with their surface T cell receptors (TCR).
- peptide antigen (small molecule) is a component of Class II MHC:Antigen (complex).
  Evidence (PMID 33374673; Homo sapiens): The major histocompatibility complex (MHC) molecules, or human leukocyte antigens (HLA) in humans, bind these peptides to present them to T cells that recognise them with their surface T cell receptors (TCR).